Pathway figure: Cancer cell circuit
Paper: GPI-AP: Unraveling a New Class of Malignancy Mediators and Potential Immunotherapy Targets. Nada H. Hussein, et al. Front Oncol. 2020;10:537311. PMC7746843, Figure 1
Text mining of the figure suggests these Homo sapiens genes: CD274, PDCD1, HRAS, KRAS, NRAS, MAPK14, MAPK3, MAPK8, MAPK11, MAPK13, MAPK12, MAPK1, MAPK9, MAPK10, ARAF, BRAF, RAF1, VEGFD, VEGFB, PGF, VEGFA, VEGFC

Caption: Cancer cell circuit. When treating cancerl as a minimalist/reductionalist view, tumor tissue consists of parenchyma and stroma that contain distinct cell types and subtypes that collectively enable tumor growth and progression. These cells communicate via signaling molecules, which are received by membrane anchored receptors, followed by pathway cascade to support tumor progression.
